Possible Homo sapiens genes, matched automatically to the figure's text: NGF, NTRK1, CUX1, HCLS1, TCF3, TNFRSF1B, KHSRP, PSIP1, SIGLEC7, MAPK8, MAPK9, MAPK10, NFKB1, PIK3CA, PIK3CB, PIK3CD, PIK3CG, PIK3R3, PIK3R4, PIK3R5, PIK3R6, PIK3R1, PIK3R2, KRAS, HRAS, NRAS, PLCG1, PLCG2

Caption: Possibilities in NGF/TrkA signaling pathway inhibition. A possible site of NGF/TrkA inhibition: (1) NGF-capturing drugs. (2) Inhibitors of NGF binding to TrkA. (3) TrkA inhibitors. (4) Inhibitors of activated signaling pathways. Created in BioRender. Garajova, I. (2024). https://BioRender.com/f74a942 (accessed on 11 December 2024)
Paper: Targeting Perineural Invasion in Pancreatic Cancer. Ingrid Garajová, et al. Cancers (Basel). 2024 Dec;16(24). PMC11674953, F7
Pathway figure: Possibilities in NGF/TrkA signaling pathway inhibition
